Tryptophan metabolism
Organism: Bos taurus. WikiPathways WP3248.
This pathway was inferred from Homo sapiens pathway WP465 with a 61.0% conversion rate.
Classified as: tryptophan metabolic pathway

This pathway describes the metabolism of tryptophan, an essential amino acid.
Originally converted from rat to human using ortholog information. Edited by Sebastien Burel

How the pathway is wired (the order is not curated; it follows the arrows of the diagram):
1. 3-(2-Aminoethyl) -1H-indol-5-ol + 5-Hydroxyindoleacetaldehyde leads to 5-Hydroxyindoleacetate (catalysed by MAOB)
2. 3-(2-Aminoethyl) -1H-indol-5-ol leads to 5-Methoxytryptamine (catalysed by HRMT1L2)
3. 3-(2-Aminoethyl) -1H-indol-5-ol leads to Formyl-5-hydroxykynurenamine (catalysed by IDO1)
4. 3-(2-Aminoethyl) -1H-indol-5-ol leads to N-Methylserotonin (catalysed by 2.1.1.49)
5. 3-(2-Aminoethyl) -1H-indol-5-ol -- 5-Hydroxy-L-tryptophan
6. 3-(2-Aminoethyl) -1H-indol-5-ol -- N-Acetylserotonin (catalysed by AANAT)
7. 5-Hydroxyindoleacetate leads to 5-Methoxyindoleacetate (catalysed by ASMT)
8. 5-Hydroxyindoleacetate leads to 5-Hydroxyindoleacetylglycine (catalysed by Group object (UBR5, RNF25, MDM2, UBE3A))
9. 5-Hydroxy-L-tryptophan leads to 5-Hydroxy-N-formylkynurenine (catalysed by IDO1)
10. 5-Hydroxy-L-tryptophan leads to 5-Hydroxyindolepyruvate (catalysed by 2.6.1.27)
11. 5-Hydroxy-N-formylkynurenine leads to 5-Hydroxykynurenine (catalysed by AFMID)
12. 5-Hydroxykynurenine leads to 4-(2-Amino-5-hydroxyphenyl) -2,4-dioxobutanoate (catalysed by 2.6.1.27)
13. 5-Hydroxykynurenine leads to 5-Hydroxykynurenamine (catalysed by DDC)
14. 4-(2-Amino-5-hydroxyphenyl) -2,4-dioxobutanoate leads to 6-Hydroxykynurenate
15. 5-Hydroxykynurenamine leads to 4,6-Dihydroxyquinoline (catalysed by MAOB)
16. N-Acetylserotonin -- Melatonin (catalysed by ASMT)
17. Melatonin leads to 6-Hydroxymelatonin (catalysed by Group object (CYP4F12 (CYP4F47), CYP2E1, Cyp2d2, CYP1A1, CYP3A4, CYP1B1, CYP1A2, CYP2C18, Cyp2b15, CYP2A13, CYP19A1, CYP2J2, Cyp2c12, Cyp2a1, CYP2F1, Cyp2c39, Cyp2a2))
18. Melatonin leads to Formyl-N-acetyl-5- methoxykynurenamine (catalysed by IDO1)
19. Indolelactate -- 6-Hydroxyindolelactate (catalysed by CYP7B1)
20. Indolelactate -- Indolepyruvate (catalysed by 1.1.1.110)
21. Indolepyruvate -- 3-Methylindolepyruvate (catalysed by 2.1.1.47)
22. Indolepyruvate -- Indole-3-acetaldehyde (promoted by 4.1.1.43)
23. Indole-3-acetaldehyde leads to Indole-3-acetate (catalysed by 1.2.3.7, Group object (ALDH9A1, ALDH2, ALDH1A2, ALDH3A2, Aldh1a4, ALDH1A1))
24. Indole-3-acetate leads to 3-Methyldioxyindole
25. Indole-3-acetate leads to 2-Formamino benzoylacetate
26. 2-Formamino benzoylacetate leads to Anthranilate
27. Anthranilate leads to Benzoate degradation via hydroxylation (dashed line)
28. Anthranilate leads to Indole-3-acetaldoxime
29. Indole-3-acetaldoxime leads to Glucobrassicin
30. Glucobrassicin -- 3-Indoleacetonitrile (catalysed by 3.2.1.147)
31. 3-Indoleacetonitrile -- Indole-3-acetate (catalysed by 3.5.5.1)
32. 3-Indoleacetonitrile -- Indole-3-acetamide (catalysed by 4.2.1.84)
33. Indole-3-acetamide -- L-Tryptophan
34. Indole-3-acetamide -- Indole-3-acetate (catalysed by 3.5.1.4)
35. L-Tryptophan leads to 5-Hydroxy-L-tryptophan (catalysed by TPH1)
36. L-Tryptophan -- Indole (catalysed by 4.1.99.1)
37. L-Tryptophan -- L-Tryptophanyl-tRNA (catalysed by WARS (WARS1))
38. L-Tryptophan -- 3-Indoleglycolaldehyde (catalysed by 1.13.99.3)
39. L-Tryptophan leads to Indolepyruvate (catalysed by Group object (2.6.1.27, 1.4.3.2))
40. L-Tryptophan -- Formylkynurenine
41. Indole leads to N-Acetylindoxyl (catalysed by 1.14.16.-)
42. Indole -- 2-Formylaminobenzaldehyde (catalysed by 1.13.11.17)
43. N-Acetylindoxyl leads to N-Acetylisatin (catalysed by 1.7.3.2)
44. Formylkynurenine leads to L-Kynurenine (catalysed by 3.5.1.49, 3.5.1.9)
45. L-Kynurenine -- Anthranilate
46. L-Kynurenine -- 3-Hydroxy- L-kynurenine (catalysed by 1.14.13.9)
47. L-Kynurenine -- 4-(2-Aminophenyl)-2,4-dioxobutanoate (catalysed by AADAT)
48. Anthranilate leads to [Benzoate degradation via hydroxylation] (dashed line)
49. 3-Hydroxy- L-kynurenine -- 3-Hydroxyanthranilate (catalysed by KYNU)
50. 3-Hydroxy- L-kynurenine -- 3-Hydroxykynurenamine (catalysed by 4.1.1.-)
51. 3-Hydroxy- L-kynurenine -- 4-(2-Amino-3-hydroxyphenyl)-2,4-dioxobutanoate (promoted by AADAT)
52. 3-Hydroxyanthranilate -- Anthranilate (catalysed by 1.14.16.3)
53. 3-Hydroxyanthranilate leads to 2-Aminophenol
54. 3-Hydroxyanthranilate -- 2-Amino-3-carboxymuconate (catalysed by HAAO)
55. 3-Hydroxyanthranilate leads to 3-Methoxyanthranilate (promoted by HRMT1L2)
56. 2-Aminophenol leads to Isophenoxazine (catalysed by 1.10.3.4)
57. 2-Amino-3-carboxymuconate leads to Quinolinate
58. 2-Amino-3-carboxymuconate leads to 2-Aminomuconate (catalysed by ACMSD)
59. Quinolinate leads to [Nicotinate and nicotinamide metabolism] (dashed line)
60. 3-Hydroxykynurenamine -- 4,8-Dihydroxyquinoline (catalysed by MAOB)
61. 4,8-Dihydroxyquinoline leads to Kynurenate
62. 4-(2-Amino-3-hydroxyphenyl)-2,4-dioxobutanoate leads to Xanthurenic acid
63. Indole-3-ethanol <-> Indole-3-acetaldehyde (catalysed by 1.1.1.191, 1.1.1.190)
64. 2,3-Dihydroxyindole -- Anthranilate (catalysed by 1.13.11.23)
65. Tryptamine -- L-Tryptophan (promoted by DDC)
66. Tryptamine leads to Indole-3-acetaldehyde (catalysed by MAOB, ABP1 (AOC1))
67. Tryptamine -- N-Methyltryptamine (catalysed by INMT)
68. [Phenylalanine, Tyrosine and Tryptophan metabolism] -- L-Tryptophan
69. Formylanthranilate -- Anthranilate
70. Formylanthranilate -- Formylkynurenine (catalysed by KYNU)
71. 2-Oxoglutarate -- 5-(2'-Carboxyethyl)-4,6-Dihydroxypicolinate (catalysed by 1.13.11.-)
72. Cinnavalininate -- 3-Hydroxyanthranilate (catalysed by CAT)
73. Oxaloacetate -- 5-(2'-Carboxyethyl)-4,6-Dihydroxypicolinate (catalysed by 1.13.11.-)
74. 7,8-Dihydro-7,8-dihydroxykynurenate -- 7,8-Dihydroxykynurenate (catalysed by 1.3.1.18)
75. 7,8-Dihydro-7,8-dihydroxykynurenate -- Kynurenate (catalysed by 1.14.99.2)
76. (Z)-5-Oxohex-2-enedioate -- 2-Aminomuconate (catalysed by 3.5.99.5)
77. 2-Aminomuconate -- 2-Aminomuconate (catalysed by 1.2.1.32)
78. 5-(3'-Carboxy-3'-oxopropenyl)-4,6-dihydroxypicolin -- 5-(3'-Carboxy-3'-oxopropyl) -4,6-dihydroxypicolinate (catalysed by DHCR24)
79. 5-(3'-Carboxy-3'-oxopropenyl)-4,6-dihydroxypicolin -- 7,8-Dihydroxykynurenate (catalysed by 1.13.11.10)
80. 5-(3'-Carboxy-3'-oxopropyl) -4,6-dihydroxypicolinate leads to 5-(2'-Formylethyl)-4,6-dihydroxypicolinate
81. 5-(2'-Formylethyl)-4,6-dihydroxypicolinate -- 5-(2'-Carboxyethyl)-4,6-Dihydroxypicolinate (catalysed by 1.2.1.-)
82. 8-Methoxykynurenate -- Xanthurenic acid (catalysed by HRMT1L2)
83. C01144 -- Acetoacetyl-CoA (catalysed by Group object (HSD17B10, HADH))
84. C01144 -- Crotonoyl-CoA (catalysed by ECHS1)
85. 2-Oxoadipate -- 2-Aminomuconate (catalysed by 1.5.1.-)
86. 2-Oxoadipate -- Glutaryl-CoA (catalysed by OGDH (LOC132342072))
87. Glutaryl-CoA -- Crotonoyl-CoA (catalysed by Group object (GCDH))
88. Acetyl-CoA leads to [Glycolysis/Gluconeogenesis] (dashed line)
89. Acetyl-CoA -- Acetoacetyl-CoA (catalysed by ACAT1)

Also drawn, without a connecting line: (ALDH9A1, ALDH3A2, ALDH2, ALDH1A2, Aldh1a4, ALDH1A1); AOX1; DDC; TDO2; 1.13.12.3; KYNU

Members (46): CYP4F47, UBR5, IDO1, CYP2E1, RNF25, GCDH, ALDH9A1, HRMT1L2, ALDH2, ALDH1A2, ASMT, CYP1A1, MDM2, LOC132342072, MAOB, ALDH3A2, DDC, HSD17B10, CAT, UBE3A, HADH, CYP3A4, CYP7B1, AADAT, ACAT1, KYNU, AFMID, CYP1B1, AANAT, AOX1, DHCR24, ACMSD, CYP1A2, CYP2C18, WARS1, CYP2A13, INMT, CYP19A1, ALDH1A1, CYP2J2, HAAO, AOC1, ECHS1, TDO2, CYP2F1, TPH1

Compounds: 4-(2-Aminophenyl)-2,4-dioxobutanoate (Chemspider 19951260), Indolelactate (Chemspider 28571995), 2-Aminomuconate, 3-Methylindolepyruvate, 7,8-Dihydro-7,8-dihydroxykynurenate, Indole-3-acetate (Chemspider 779), 4,8-Dihydroxyquinoline (Chemspider 389608), 4-(2-Amino-5-hydroxyphenyl) -2,4-dioxobutanoate (Chemspider 389617), Oxaloacetate (Chemspider 2509917), 3-(2-Aminoethyl) -1H-indol-5-ol (Chemspider 5013), Indolepyruvate (Chemspider 24775813), Indole-3-acetaldehyde (Chemspider 778), Glucobrassicin, Kynurenate, Formylanthranilate, 3-Hydroxy- L-kynurenine, 5-Methoxyindoleacetate (Chemspider 14533147), 3-Methyldioxyindole, C01144, 3-Hydroxyanthranilate (Chemspider 7822291), Indole-3-acetaldoxime (Chemspider 388896), Isophenoxazine, Indole-3-ethanol (Chemspider 10235), 6-Hydroxyindolelactate, Anthranilate (Chemspider 4573598), 5-Hydroxykynurenamine, 5-(3'-Carboxy-3'-oxopropenyl)-4,6-dihydroxypicolin, 2-Formylaminobenzaldehyde (Chemspider 389), 2-Formamino benzoylacetate, L-Tryptophanyl-tRNA, 2,3-Dihydroxyindole (Chemspider 20546), Quinolinate (Chemspider 2777129), Cinnavalininate, 3-Hydroxykynurenamine, Formyl-5-hydroxykynurenamine, 5-Hydroxyindolepyruvate, 3-Methoxyanthranilate (Chemspider 7827589), 2-Oxoglutarate (Chemspider 144236), N-Acetylindoxyl, 2-Oxoadipate (Chemspider 19951093), 7,8-Dihydroxykynurenate, 5-Hydroxyindoleacetate (Chemspider 10637170), 5-(3'-Carboxy-3'-oxopropyl) -4,6-dihydroxypicolinate (Chemspider 30791292), Benzoate degradation via hydroxylation, (Z)-5-Oxohex-2-enedioate, 5-(2'-Formylethyl)-4,6-dihydroxypicolinate (Chemspider 30791294), Formyl-N-acetyl-5- methoxykynurenamine, 3-Indoleglycolaldehyde (Chemspider 388979), 8-Methoxykynurenate, 2-Amino-3-carboxymuconate, 6-Hydroxykynurenate, 5-Hydroxyindoleacetylglycine, Formylkynurenine (CAS 1022-31-7), 4-(2-Amino-3-hydroxyphenyl)-2,4-dioxobutanoate (HMDB0004083), Acetyl-CoA (CAS 72-89-9), Indole (CAS 120-72-9), 5-Methoxytryptamine (CAS 608-07-1), 5-Hydroxy-L-tryptophan (HMDB0000472), L-Kynurenine (CAS 343-65-7), Melatonin (HMDB0001389), 5-Hydroxykynurenine (CAS 484-78-6), Xanthurenic acid (HMDB0000881), N-Methylserotonin (HMDB0004369), Tryptamine (CAS 61-54-1), 5-Hydroxy-N-formylkynurenine (HMDB0004086), 4,6-Dihydroxyquinoline (HMDB0004077), N-Acetylisatin (CAS 574-17-4), L-Tryptophan (CAS 73-22-3), Indole-3-acetamide (CAS 879-37-8), Acetoacetyl-CoA (KEGG Compound C00332), N-Methyltryptamine (CHEBI:28136), Crotonoyl-CoA (KEGG Compound C00877), 5-(2'-Carboxyethyl)-4,6-Dihydroxypicolinate (HMDB0006794), 3-Indoleacetonitrile (CAS 771-51-7), 5-Hydroxyindoleacetaldehyde (HMDB0004073), 2-Aminophenol (CAS 95-55-6), 6-Hydroxymelatonin (CAS 2208-41-5), Glutaryl-CoA (KEGG Compound C00527), N-Acetylserotonin (CAS 1210-83-9)

Linked pathways: Glycolysis/Gluconeogenesis; Nicotinate and nicotinamide metabolism; Benzoate degradation via hydroxylation; Phenylalanine, Tyrosine and Tryptophan metabolism
Notes on components:
- 4-(2-Aminophenyl)-2,4-dioxobutanoate: 4-(2-Aminophenyl)-2,4-dioxobutanoate
- Indolelactate: Indolelactate
- 2-Aminomuconate: 2-Aminomuconate
- 3-Methylindolepyruvate: 3-Methylindolepyruvate
- 7,8-Dihydro-7,8-dihydroxykynurenate: 7,8-Dihydro-7,8-dihydroxykynurenate
- Indole-3-acetate: Indole-3-acetate
- 4,8-Dihydroxyquinoline: 4,8-Dihydroxyquinoline
- 4-(2-Amino-5-hydroxyphenyl) -2,4-dioxobutanoate: 4-(2-Amino-5-hydroxyphenyl)-2,4-dioxobutanoate
- 3-(2-Aminoethyl) -1H-indol-5-ol: 3-(2-Aminoethyl)-1H-indol-5-ol
- Indolepyruvate: Indolepyruvate
- Indole-3-acetaldehyde: Indole-3-acetaldehyde
- Glucobrassicin: Glucobrassicin
- Kynurenate: 4-Hydroxy-2-quinolinecarboxylic
- Formylanthranilate: Formylanthranilate
- 3-Hydroxy- L-kynurenine: 3-Hydroxy-L-kynurenine
- 5-Methoxyindoleacetate: 5-Methoxyindoleacetate
- C01144: (S)-3-Hydroxybutanoyl-CoA
- 3-Hydroxyanthranilate: 3-Hydroxyanthranilate
- Indole-3-acetaldoxime: Indole-3-acetaldoxime
- Isophenoxazine: Isophenoxazine
- 6-Hydroxyindolelactate: 6-Hydroxyindolelactate
- 5-Hydroxykynurenamine: 5-Hydroxykynurenamine
- 5-(3'-Carboxy-3'-oxopropenyl)-4,6-dihydroxypicolin: 5-(3'-Carboxy-3'-oxopropenyl)-4,6-dihydroxypicolinate
- 2-Formamino benzoylacetate: 2-Formaminobenzoylacetate
- Cinnavalininate: Cinnavalininate
- 3-Hydroxykynurenamine: 3-Hydroxykynurenamine
- 3-Methoxyanthranilate: 3-Methoxyanthranilate
- 2-Oxoglutarate: 2-Oxoglutarate
- N-Acetylindoxyl: N-Acetylindoxyl
- 7,8-Dihydroxykynurenate: 7,8-Dihydroxykynurenate
- 5-Hydroxyindoleacetate: 5-Hydroxyindoleacetate
- 5-(3'-Carboxy-3'-oxopropyl) -4,6-dihydroxypicolinate: 5-(3'-Carboxy-3'-oxopropyl)-4,6-dihydroxypicolinate
- (Z)-5-Oxohex-2-enedioate: (Z)-5-Oxohex-2-enedioate
- 5-(2'-Formylethyl)-4,6-dihydroxypicolinate: 5-(2'-Formylethyl)-4,6-dihydroxypicolinate
- Formyl-N-acetyl-5- methoxykynurenamine: Formyl-N-acetyl-5-methoxykynurenamine
- 8-Methoxykynurenate: 8-Methoxykynurenate
- 2-Amino-3-carboxymuconate: 2-Amino-3-carboxymuconate
- 6-Hydroxykynurenate: 6-Hydroxykynurenate
- Formylkynurenine: Formylkynurenine
- N-Acetylisatin: N-Acetylisatin
- Indole-3-acetamide: Indole-3-acetamide
- 3-Indoleacetonitrile: 3-Indoleacetonitrile
- 2-Aminophenol: 2-Aminophenol
- N-Acetylserotonin: N-Acetylserotonin